# Trioxilin A3
KEGG compound C14809
Also called: (5Z,9E,14Z)-(11R,12S)-8,11,12-Trihydroxyeicosa-5,9,14-trienoic acid; (5Z,9E,14Z)-(11R,12S)-8,11,12-Trihydroxyicosa-5,9,14-trienoic acid

Properties:
Formula: C20H34O5
Exact mass: 354.2406
Mol weight: 354.48

Reactions:
Hepoxilin A3 + H2O <=> Trioxilin A3 (R07036, EC 3.3.2.7)

Pathways:
Arachidonic acid metabolism (map00590)

Classification:
Lipids > FA  Fatty acyls > FA03 Eicosanoids > FA0309 Hepoxilins

Cross-references:
PubChem: 17395807
ChEBI: 36203
LIPIDMAPS: LMFA03090002
J-GLOBAL: J2.755.942E
